Reaction: CMP-N-acetylneuraminate + D-Galactosyl-N-acetyl-D-galactosaminyl-(N-acetylneuraminyl)-D-galactosyl-D-glucosylceramide <=> CMP + GD1b
KEGG reaction R04649

Equation
CMP-N-acetylneuraminate + D-Galactosyl-N-acetyl-D-galactosaminyl-(N-acetylneuraminyl)-D-galactosyl-D-glucosylceramide <=> CMP + GD1b

Compounds
  CMP (C00055, C9H14N3O8P)
  CMP-N-acetylneuraminate (C00128, C20H31N4O16P)
  D-Galactosyl-N-acetyl-D-galactosaminyl-(N-acetylneuraminyl)-D-galactosyl-D-glucosylceramide (C04911, C56H96N3O31R)
  GD1b (C06141, C67H113N4O39R)

Substrate-product pairs
  CMP / CMP-N-acetylneuraminate (RC00009)
  D-Galactosyl-N-acetyl-D-galactosaminyl-(N-acetylneuraminyl)-D-galactosyl-D-glucosylceramide / GD1b (RC00265)

Enzymes
  2.4.99.9 Transferred to (EC 2.4.3.8)

Comment
  Same as: R06005
